A KEGG ortholog group

Reactions catalysed
* Naphthalene + NADPH + Oxygen + H+ <=> (1R,2S)-Naphthalene 1,2-oxide + NADP+ + H2O (R07000)
* Naphthalene + NADPH + Oxygen + H+ <=> (1S,2R)-Naphthalene 1,2-oxide + NADP+ + H2O (R07001)

Pathways
* Metabolism of xenobiotics by cytochrome P450 (map00980)
* Chemical carcinogenesis - reactive oxygen species (map05208)

Functional classification
* KEGG Orthology (KO) > Brite Hierarchies > Protein families: metabolism > Cytochrome P450
* Enzymes > 1. Oxidoreductases > 1.14  Acting on paired donors, with incorporation or reduction of molecular oxygen > 1.14.14  With reduced flavin or flavoprotein as one donor, and incorporation of one atom of oxygen into the other donor > 1.14.14.1  unspecific monooxygenase
* Cytochrome P450 > Cytochrome P450, animal type > CYP2 family

Name of this ortholog: cytochrome P450 family 2 subfamily F
KEGG ortholog K07416
Symbol: CYP2F
EC: 1.14.14.1

Genes in model organisms
* Homo sapiens (human): CYP2F1
* Mus musculus (house mouse): Cyp2f2
* Rattus norvegicus (rat): Cyp2f4

References
* Nhamburo PT et al. The human CYP2F gene subfamily: identification of a cDNA encoding a new cytochrome P450, cDNA-directed expression, and chromosome mapping. Biochemistry 29:5491-9 (1990) PMID:1974816 [CYP2F1]
* Ritter JK et al. Mouse pulmonary cytochrome P-450 naphthalene hydroxylase: cDNA cloning, sequence, and expression in Saccharomyces cerevisiae. Biochemistry 30:11430-7 (1991) PMID:1742282 [CYP2F2]
* Wang H et al. Cloning and expression of CYP2F3, a cytochrome P450 that bioactivates the selective pneumotoxins 3-methylindole and naphthalene. Arch Biochem Biophys 349:329-40 (1998) PMID:9448722 [CYP2F3]
* Baldwin RM et al. Bioactivation of the pulmonary toxicants naphthalene and 1-nitronaphthalene by rat CYP2F4. J Pharmacol Exp Ther 312:857-65 (2005) PMID:15509722 [CYP2F4]
